MNXR110351: vestitone:NADP+ oxidoreductase

Reaction: 2'-hydroxyformononetin + 2 H(+) + NADPH = NADP(+) + (3R)-vestitone
Mass and charge balanced.
Compounds:
- 2'-hydroxyformononetin (MNXM1795; chebi:77687), C16H11O5, charge -1, SMILES COC1=CC(O)=C(C2=COC3=C(C=CC([O-])=C3)C2=O)C=C1
- H(+) (MNXM1; mnx:PROTON), H, charge 1, SMILES [H+]
- NADPH (MNXM738702; chebi:57783), C21H26N7O17P3, charge -4, SMILES NC(=O)C1=CN([C@@H]2O[C@H](COP(=O)([O-])OP(=O)([O-])OC[C@H]3O[C@@H](N4C=NC5=C4N=CN=C5N)[C@H](OP(=O)([O-])[O-])[C@@H]3O)[C@@H](O)[C@H]2O)C=CC1
- NADP(+) (MNXM5; chebi:58349), C21H25N7O17P3, charge -3, SMILES NC(=O)C1=CC=C[N+]([C@@H]2O[C@H](COP(=O)([O-])OP(=O)([O-])OC[C@H]3O[C@@H](N4C=NC5=C4N=CN=C5N)[C@H](OP(=O)([O-])[O-])[C@@H]3O)[C@@H](O)[C@H]2O)=C1
- (3R)-vestitone (MNXM729355; chebi:16786), C16H14O5, charge 0, SMILES COC1=CC(O)=C([C@@H]2COC3=CC(O)=CC=C3C2=O)C=C1
EC numbers: 1.3.1.45 (2'-hydroxyisoflavone reductase)

The same reaction in each source database:
- KEGG R06562 (vestitone:NADP+ oxidoreductase): 2'-Hydroxyformononetin + NADPH + H+ <=> (-)-Vestitone + NADP+
- MetaCyc RXN-3562: (3R)-vestitone + NADP+ <=> 2-hydroxyformononetin + NADPH + H+
- Rhea 22560: (3R)-vestitone + NADP(+) = 2'-hydroxyformononetin + NADPH + 2 H(+)
- ModelSEED rxn04417 (vestitone:NADP+ oxidoreductase; 2',7-dihydroxy-4',5'-methylenedioxyisoflavone reductase; 2'-hydroxyisoflavone reductase; NADPH:2'-hydroxyisoflavone oxidoreductase; R06562; isoflavone reductase): NADPH + 2 H+ + 2'-Hydroformononetin = NADP + Vestitone
- ModelSEED rxn38372 (RXN-3562.n; 2',7-dihydroxy-4',5'-methylenedioxyisoflavone reductase; 2'-hydroxyisoflavone reductase; NADPH:2'-hydroxyisoflavone oxidoreductase; isoflavone reductase; vestitone:NADP+ oxidoreductase): NADP + Vestitone = NADPH + 2 H+ + 2'-Hydroformononetin
